kahweol
Homo sapiens, Comparative Toxicogenomics Database, MeSH C053401

Kahweol results in decreased expression of protein:
- ERBB2, FASN, SREBF1, TFAP2A (PMID 30205135)
- CCND1 (PMID 27424123)

Kahweol results in decreased expression of mRNA:
- ERBB2, FASN, SREBF1, TFAP2A (PMID 30205135)

Kahweol results in decreased phosphorylation of protein:
- AKT1, GSK3B, MTOR (PMID 30205135)

Kahweol results in increased phosphorylation of protein:
- GSK3B, MAPK1, MAPK3 (PMID 27424123)

Kahweol results in increased expression of mRNA:
- ETV4 (PMID 30205135)

Kahweol results in increased expression of protein:
- ETV4 (PMID 30205135)

Kahweol results in increased cleavage of protein:
- PARP1 (PMID 30205135)

Interactions in context:
- 2-(4-morpholinyl)-8-phenyl-4H-1-benzopyran-4-one promotes the reaction [kahweol results in decreased phosphorylation of AKT1 protein] (PMID 30205135)
- kahweol promotes the reaction [2-(4-morpholinyl)-8-phenyl-4H-1-benzopyran-4-one results in decreased phosphorylation of AKT1 protein] (PMID 30205135)
- kahweol inhibits the reaction [Hydrogen Peroxide results in increased expression of BAX protein] (PMID 31306736)
- kahweol inhibits the reaction [Hydrogen Peroxide results in decreased expression of BCL2 protein] (PMID 31306736)
- ERBB2 protein affects the reaction [kahweol results in increased activity of and results in increased cleavage of CASP3 protein] (PMID 30205135)
- kahweol inhibits the reaction [Hydrogen Peroxide results in increased activity of CASP3 protein] (PMID 31306736)
- kahweol results in increased activity of and results in increased cleavage of CASP3 protein (PMID 30205135)
- kahweol inhibits the reaction [Hydrogen Peroxide results in increased activity of CASP9 protein] (PMID 31306736)
- 2-(2-amino-3-methoxyphenyl)-4H-1-benzopyran-4-one inhibits the reaction [kahweol results in decreased expression of CCND1 protein] (PMID 27424123)
- 2-(2-amino-3-methoxyphenyl)-4H-1-benzopyran-4-one inhibits the reaction [kahweol results in increased phosphorylation of CCND1 protein] (PMID 27424123)
- benzyloxycarbonylleucyl-leucyl-leucine aldehyde inhibits the reaction [kahweol results in decreased expression of CCND1 protein] (PMID 27424123)
- kahweol results in increased phosphorylation of and results in increased degradation of CCND1 protein (PMID 27424123)
- leptomycin B inhibits the reaction [kahweol results in increased degradation of CCND1 protein] (PMID 27424123)
- Lithium Chloride inhibits the reaction [kahweol results in decreased expression of CCND1 protein] (PMID 27424123)
- Lithium Chloride inhibits the reaction [kahweol results in increased phosphorylation of CCND1 protein] (PMID 27424123)
- pyrazolanthrone inhibits the reaction [kahweol results in decreased expression of CCND1 protein] (PMID 27424123)
- pyrazolanthrone inhibits the reaction [kahweol results in increased phosphorylation of CCND1 protein] (PMID 27424123)
- 2-(4-morpholinyl)-8-phenyl-4H-1-benzopyran-4-one promotes the reaction [kahweol results in decreased expression of ERBB2 mRNA] (PMID 30205135)
- kahweol promotes the reaction [2-(4-morpholinyl)-8-phenyl-4H-1-benzopyran-4-one results in decreased expression of ERBB2 mRNA] (PMID 30205135)
- 2-(4-morpholinyl)-8-phenyl-4H-1-benzopyran-4-one promotes the reaction [kahweol results in decreased expression of FASN mRNA] (PMID 30205135)
- 2-(4-morpholinyl)-8-phenyl-4H-1-benzopyran-4-one promotes the reaction [kahweol results in decreased expression of FASN protein] (PMID 30205135)
- kahweol promotes the reaction [2-(4-morpholinyl)-8-phenyl-4H-1-benzopyran-4-one results in decreased expression of FASN mRNA] (PMID 30205135)
- kahweol promotes the reaction [2-(4-morpholinyl)-8-phenyl-4H-1-benzopyran-4-one results in decreased expression of FASN protein] (PMID 30205135)
- [cafestol co-treated with kahweol] results in increased expression of GSTM1 protein (PMID 11346484)
- 2-(4-morpholinyl)-8-phenyl-4H-1-benzopyran-4-one inhibits the reaction [kahweol results in increased expression of and results in increased activity of HMOX1 protein] (PMID 31306736)
- kahweol results in increased expression of and results in increased activity of HMOX1 protein (PMID 31306736)
- NFE2L2 protein affects the reaction [kahweol results in increased expression of HMOX1 protein] (PMID 31306736)
- SB 203580 inhibits the reaction [kahweol results in increased expression of and results in increased activity of HMOX1 protein] (PMID 31306736)
- kahweol inhibits the reaction [Hydrogen Peroxide results in increased expression of IL1B protein] (PMID 31306736)
- kahweol inhibits the reaction [Hydrogen Peroxide results in decreased activity of OGDH protein] (PMID 31306736)
- kahweol inhibits the reaction [Hydrogen Peroxide results in increased cleavage of PARP1 protein] (PMID 31306736)
- 2-(4-morpholinyl)-8-phenyl-4H-1-benzopyran-4-one promotes the reaction [kahweol results in decreased expression of SREBF1 protein] (PMID 30205135)
- kahweol promotes the reaction [2-(4-morpholinyl)-8-phenyl-4H-1-benzopyran-4-one results in decreased expression of SREBF1 protein] (PMID 30205135)
- [cafestol co-treated with kahweol] results in decreased activity of SULT1A1 protein (PMID 15680679)
- kahweol inhibits the reaction [Hydrogen Peroxide results in increased expression of TNF protein] (PMID 31306736)

Effects on cell and tissue processes:
- kahweol inhibits the reaction [Hydrogen Peroxide results in decreased aconitate hydratase activity], in Neurons, Cell Line, Tumor (PMID 31306736)
- 2-(4-morpholinyl)-8-phenyl-4H-1-benzopyran-4-one inhibits the reaction [kahweol inhibits the reaction [Hydrogen Peroxide results in decreased ATP biosynthetic process]], in Neurons, Cell Line, Tumor, Mitochondria (PMID 31306736)
- kahweol inhibits the reaction [Hydrogen Peroxide results in decreased ATP biosynthetic process], in Neurons, Cell Line, Tumor, Mitochondria (PMID 31306736)
- NFE2L2 protein affects the reaction [kahweol inhibits the reaction [Hydrogen Peroxide results in decreased ATP biosynthetic process]], in Neurons, Cell Line, Tumor, Mitochondria (PMID 31306736)
- zinc protoporphyrin inhibits the reaction [kahweol inhibits the reaction [Hydrogen Peroxide results in decreased ATP biosynthetic process]], in Neurons, Cell Line, Tumor, Mitochondria (PMID 31306736)
- kahweol inhibits the reaction [Hydrogen Peroxide results in decreased ATP hydrolysis activity], in Neurons, Cell Line, Tumor, Mitochondria (PMID 31306736)
- 2-(4-morpholinyl)-8-phenyl-4H-1-benzopyran-4-one promotes the reaction [kahweol results in decreased cell growth], in Breast, Cell Line, Tumor (PMID 30205135)
- kahweol promotes the reaction [2-(4-morpholinyl)-8-phenyl-4H-1-benzopyran-4-one results in decreased cell growth], in Breast, Cell Line, Tumor (PMID 30205135)
- kahweol results in decreased cell growth, in Breast, Cell Line, Tumor (PMID 30205135)
- kahweol results in decreased cell population proliferation, in HCT116 Cells (PMID 27424123)
- kahweol results in decreased cell population proliferation, in Colon, Cell Line, Tumor (PMID 27424123)
- 2-(4-morpholinyl)-8-phenyl-4H-1-benzopyran-4-one inhibits the reaction [kahweol inhibits the reaction [Hydrogen Peroxide results in decreased cellular metabolic process]], in Neurons, Cell Line, Tumor (PMID 31306736)
- kahweol inhibits the reaction [Hydrogen Peroxide results in decreased cellular metabolic process], in Neurons, Cell Line, Tumor (PMID 31306736)
- NFE2L2 protein affects the reaction [kahweol inhibits the reaction [Hydrogen Peroxide results in decreased cellular metabolic process]], in Neurons, Cell Line, Tumor (PMID 31306736)
- SB 203580 inhibits the reaction [kahweol inhibits the reaction [Hydrogen Peroxide results in decreased cellular metabolic process]], in Neurons, Cell Line, Tumor (PMID 31306736)
- kahweol inhibits the reaction [Hydrogen Peroxide results in increased cellular response to DNA damage stimulus], in Neurons, Cell Line, Tumor (PMID 31306736)
- kahweol inhibits the reaction [Hydrogen Peroxide results in increased lipid catabolic process], in Neurons, Cell Line, Tumor (PMID 31306736)
- kahweol inhibits the reaction [Hydrogen Peroxide results in increased lipid catabolic process], in Neurons, Cell Line, Tumor, Mitochondrial Membranes (PMID 31306736)
- NFE2L2 protein affects the reaction [kahweol inhibits the reaction [Hydrogen Peroxide results in increased lipid catabolic process]], in Neurons, Cell Line, Tumor, Mitochondrial Membranes (PMID 31306736)
- kahweol inhibits the reaction [Hydrogen Peroxide results in decreased NADH dehydrogenase (ubiquinone) activity], in Neurons, Cell Line, Tumor, Mitochondria (PMID 31306736)
- NFE2L2 protein affects the reaction [kahweol inhibits the reaction [Hydrogen Peroxide results in decreased NADH dehydrogenase (ubiquinone) activity]], in Neurons, Cell Line, Tumor, Mitochondria (PMID 31306736)
- kahweol inhibits the reaction [Hydrogen Peroxide results in increased nitric oxide biosynthetic process], in Neurons, Cell Line, Tumor (PMID 31306736)
- kahweol inhibits the reaction [Hydrogen Peroxide results in increased positive regulation of NF-kappaB transcription factor activity], in Neurons, Cell Line, Tumor (PMID 31306736)
- kahweol inhibits the reaction [Hydrogen Peroxide results in increased protein oxidation], in Neurons, Cell Line, Tumor (PMID 31306736)
- kahweol inhibits the reaction [Hydrogen Peroxide results in increased protein oxidation], in Neurons, Cell Line, Tumor, Mitochondrial Membranes (PMID 31306736)
- kahweol inhibits the reaction [Hydrogen Peroxide results in increased reactive oxygen species biosynthetic process], in Neurons, Cell Line, Tumor (PMID 31306736)
- kahweol inhibits the reaction [[Hydrogen Peroxide results in increased reactive oxygen species biosynthetic process] which results in increased abundance of Malondialdehyde], in Neurons, Cell Line, Tumor (PMID 31306736)
- kahweol inhibits the reaction [[Hydrogen Peroxide results in increased reactive oxygen species biosynthetic process] which results in increased abundance of Malondialdehyde], in Neurons, Cell Line, Tumor, Mitochondrial Membranes (PMID 31306736)
- 2-(4-morpholinyl)-8-phenyl-4H-1-benzopyran-4-one inhibits the reaction [kahweol inhibits the reaction [Hydrogen Peroxide affects regulation of mitochondrial membrane potential]], in Neurons, Cell Line, Tumor, Mitochondrial Membranes (PMID 31306736)
- kahweol inhibits the reaction [Hydrogen Peroxide affects regulation of mitochondrial membrane potential], in Neurons, Cell Line, Tumor, Mitochondrial Membranes (PMID 31306736)
- NFE2L2 protein affects the reaction [kahweol inhibits the reaction [Hydrogen Peroxide affects regulation of mitochondrial membrane potential]], in Neurons, Cell Line, Tumor, Mitochondrial Membranes (PMID 31306736)
- SB 203580 inhibits the reaction [kahweol inhibits the reaction [Hydrogen Peroxide affects regulation of mitochondrial membrane potential]], in Neurons, Cell Line, Tumor, Mitochondrial Membranes (PMID 31306736)
- zinc protoporphyrin inhibits the reaction [kahweol inhibits the reaction [Hydrogen Peroxide affects regulation of mitochondrial membrane potential]], in Neurons, Cell Line, Tumor, Mitochondrial Membranes (PMID 31306736)
- kahweol inhibits the reaction [Hydrogen Peroxide results in increased release of cytochrome c from mitochondria], in Neurons, Cell Line, Tumor, Cytosol (PMID 31306736)
- kahweol inhibits the reaction [Hydrogen Peroxide results in increased superoxide anion generation], in Neurons, Cell Line, Tumor, Mitochondria (PMID 31306736)
